Reaction: ATP + 2'-Deoxycytidine 5'-diphosphoramidate <-> ADP + 2'-Deoxycytidine 3'-phospho-5'-diphosphoramidate (SABIO-RK)

Campylobacter jejuni: cytidine diphosphoramidate kinase (EC 2.7.1.224), Cj1415c (Q0P8J9). Source: Cytidine Diphosphoramidate Kinase: An Enzyme Required for the Biosynthesis of the O-Methyl Phosphoramidate Modification in the Capsular Polysaccharides of Campylobacter jejuni (PMID 29578334).
  - ATP + 2'-Deoxycytidine 5'-diphosphoramidate => ADP + 2'-Deoxycytidine 3'-phospho-5'-diphosphoramidate